Text mining of the figure suggests these Homo sapiens genes: CPP, TBK1, IRF3, HK2

Caption: Schematic model for the roles in rMPT against MTB infection. (A) Domain screening of interacting site between MPT63 or MPT64 with TBK1, p47phox and HK2. (B) Construction of rMPT combined TBK1, p47phox, and HK2 interacting domains in MPT63 and MPT64. (C) Regulatory pathway of rMPT in macrophages.
Paper: Multi-Functional MPT Protein as a Therapeutic Agent against Mycobacterium tuberculosis. Jae-Sung Kim, et al. Biomedicines. 2021 May;9(5):545. PMC8152475, F9
Pathway figure: Multi-Functional MPT Protein as a Therapeutic Agent against Mycobacterium tuberculosis
